A pathway in Homo sapiens.

How the pathway is wired (the order is not curated; it follows the arrows of the diagram):
1. Nephron progenitor cell (OSR1, FGF20, GREB1L, SIX2, BMP7) stimulates (RSPO1, RSPO3)
2. (RSPO1, RSPO3) stimulates Pretubular aggregate (FGF8, WNT4, LHX1)
3. Pretubular aggregate (FGF8, WNT4, LHX1) stimulates (JAG1, PAX2)
4. (JAG1, PAX2) stimulates NOTCH2 (PMID 17229764)
5. Stromal progenitor (FOXD1, TCF21, MEIS1, ALDH1A2) stimulates RSPO3
6. WNT9B stimulates Pretubular aggregate (FGF8, WNT4, LHX1)
7. WNT4 inhibits WNT3A (PMID 23520208)

Members (19): OSR1, FGF20, GREB1L, SIX2, BMP7, FOXD1, TCF21, MEIS1, ALDH1A2, RSPO1, FGF8, JAG1, PAX2, RSPO3, WNT9B, WNT4, LHX1, WNT3A, NOTCH2

This is the pathway: Nephrogenesis
Organism: Homo sapiens. WikiPathways WP5052.
Classified as: kidney disease; Notch signaling pathway; signaling pathway; CAKUT

This pathway describes the gene signaling pathways active in early nephrogenesis in human development. Mutations in essential genes can lead to development of CAKUT (congenital anomalies of the kidney and urinary tract).

Diagram labels: 1. Induction of pretubular aggregate; From ureteric bud; 2. Primed nephron progenitor; 3. Epithelialized renal vesicle; 4. Comma-shaped stage
References:
- Vivante A et al. (2013) Renal hypodysplasia associates with a WNT4 variant that causes aberrant canonical WNT signaling. J Am Soc Nephrol. PMID 23520208
- Cheng HT et al. (2007) Notch2, but not Notch1, is required for proximal fate acquisition in the mammalian nephron. Development. PMID 17229764